Slc25a51 (MGI:MGI:2684984)
GO-CAM causal activity model. Organism: Mus musculus.

Other statements:
- Slc25a51 (located in mitochondrion) [high throughput direct assay: PMID 18614015]